N-acetyl-D-galactosamino-1,5-lactone (cpd39656) in ModelSEED biochemistry

formula C8H13NO6, charge 0; SMILES CC(=O)N[C@H]1C(=O)O[C@H](CO)[C@H](O)[C@@H]1O; InChIKey NELQYZRSPDCGRQ-MVIOUDGNSA-N

Synonyms: 2-acetamido-2-deoxy-D-galactono-1,5-lactone

MetaCyc CPD-24933; ChEBI 184299

Formed in:
- O2 + N-acetyl-D-galactosamine => H2O2 + N-acetyl-D-galactosamino-1,5-lactone (rxn56727)
Consumed in:
- H2O + N-acetyl-D-galactosamino-1,5-lactone <=> H+ + N-acetyl-D-galactosaminate (rxn56728)